MAK16 (Homo sapiens): relations recorded in Comparative Toxicogenomics Database

MAK16 is affected by 1,1,1-Trichloro-2-(o-chlorophenyl)-2-(p-chlorophenyl)ethane [PMID 19371625]; 1-nitropyrene [PMID 19041380]; 17beta-estradiol [PMID 23019147, 31614463]; 4,4'-sulfonyldiphenol [PMID 31945527]; Delta(9)-tetrahydrocannabinol [PMID 29691375]; FR900359 [PMID 37730182]; Resveratrol [PMID 19371625, 23557933, 26667767]; aflatoxin B1 [PMID 22100608, 27153756]; benzo[a]pyrene [PMID 27901495]; benzo[a]pyrene diol epoxide I [PMID 19150397]; bisphenol A [PMID 19371625, 25575267, 29275510, 33221593, 33391824]; cyclosporin A [PMID 20106945, 25562108]; dicrotophos [PMID 28302478]; ethyl methanesulfonate [PMID 23649840]; genistein [PMID 19371625]; hydrogen peroxide [PMID 20044591]; ivermectin [PMID 32959892]; leflunomide [PMID 28988120]; lipopolysaccharide [PMID 26667767]; methyl methanesulfonate [PMID 23649840]; perfluorononanoic acid [PMID 32588087]; ribonucleotide; sunitinib [PMID 31533062]; temozolomide [PMID 31758290]; tetrahydropalmatine [PMID 20109541].
MAK16 is affected by zearalenone [PMID 19371625].